Caption: Summary of IPL-elicited morphological and metabolic changes in E. coli. IPL covers ultraviolet (UV), visible, and infrared (IR) light. IPL-treated E. coli cells underwent changes in size, shape, and structures, especially in the nucleoid. Metabolic changes occurred in the inner plasma membrane, cytoplasm, and nucleoid of E. coli after the IPL treatments, affecting the metabolites in ETC, oxidative stress, Embden–Meyerhof–Parnas glycolytic pathway (EMP), pentose phosphate pathway (PPP), amino acid, and nucleotide metabolism. Among them, the degradation of quinone electron carriers, especially the depletion of MK-8, is the earliest and most dramatic metabolic event induced by the IPL.
Paper: Identification of Quinone Degradation as a Triggering Event for Intense Pulsed Light-Elicited Metabolic Changes in Escherichia coli by Metabolomic Fingerprinting. Qingqing Mao, et al. Metabolites. 2021 Feb;11(2):102. PMC7916761, F5
Pathway figure: Summary of IPL-elicited morphological and metabolic changes in E
